Curated chemical-gene interactions, Comparative Toxicogenomics Database
Organism: Homo sapiens

The compound affects the activity of protein:
- NR1I2 (PMID 23611293)

The compound results in increased activity of protein:
- NR1I2 (PMID 20143881)

Interactions in context:
- the compound inhibits the reaction [[6-fluorotestosterone co-treated with Norgestrel] binds to and results in increased activity of AR protein] (PMID 33049310)
- the compound binds to and results in increased activity of ESR1 protein (PMID 33049310)
- the compound binds to and results in increased activity of ESR2 protein (PMID 33049310)
- the compound binds to and results in increased activity of NR1I2 protein (PMID 33049310)
- the compound binds to and results in increased activity of PPARG protein (PMID 33049310)
- the compound binds to and results in increased activity of THRA protein (PMID 33049310)

Effects on cell and tissue processes:
- the compound affects corticosterone secretion, in Adrenal Cortex, Cell Line (PMID 31524045)
- [the compound affects corticosterone secretion] which results in decreased secretion of Hydrocortisone, in Adrenal Cortex, Cell Line (PMID 31524045)

Compound: devrinol (MeSH C010909)
